Arabidopsis thaliana: transport reactions

Source: AraCyc

Reactions:
- a polyamine [out] + H2O [in] + ATP [in] => a polyamine [in] + phosphate [in] + ADP [in] + H+ [in] (EC 7.6.2.11; 3.6.3.31-RXN)
   enzyme: ABC-type polyamine transporter, encoded by AT5G60740, AT1G53390, AT2G37010, AT1G31410
- trans-zeatin [out] + H+ [out] => trans-zeatin [in] + H+ [in] (TRANS-RXN-200)
   enzyme: enzyme, encoded by AT2G33750
- Mg2+ [out] + H2O [in] + ATP [in] => Mg2+ [in] + phosphate [in] + ADP [in] + H+ [in] (EC 7.2.2.14; TRANS-RXN-250)
   enzyme: P-type Mg(2+) transporter, encoded by AT3G58970
- 2 L-cysteine [out] + 2 H+ [out] <=> 2 L-cysteine [in] + 2 H+ [in] (RXN-14647)
   enzyme: enzyme, encoded by AT1G58360
- sucrose [out] + H+ [out] => sucrose [in] + H+ [in] (TRANS-RXN-244)
   enzyme: enzyme, encoded by AT1G22710, AT1G71880
- ATP + guanine + H2O => ADP + guanine + phosphate + H+ (EC 7.6.2.6; 3.6.3.37-RXN; transport across a membrane, sides not stored in this copy)
   enzyme: ABC-type guanine transporter, encoded by AT1G15210, AT2G01320, AT3G25620, AT2G29940, AT1G59870, AT1G15520, AT4G15233, AT2G26910, AT3G16340, AT4G15236, AT2G36380
- ATP + arsenous acid + H2O => ADP + arsenous acid + phosphate + H+ (EC 7.3.2.7; 3.6.3.16-RXN; transport across a membrane, sides not stored in this copy)
   enzyme: arsenite-transporting ATPase, encoded by AT5G60730, AT1G01910, AT3G10350
- Na+ [in] => Na+ [out] (TRANS-RXN-189)
   enzyme: enzyme, encoded by AT4G10310
- 2 L-leucine [out] + 2 H+ [out] <=> 2 L-leucine [in] + 2 H+ [in] (RXN-14649)
   enzyme: enzyme, encoded by AT1G58360
- Cu+ [in] + ATP [in] + H2O [in] => Cu+ [out] + ADP [in] + phosphate [in] + H+ [in] (EC 7.2.2.8; RXN-14455)
   enzyme: P-type Cu(+) transporter, encoded by AT5G44790
   enzyme: Copper-transporting ATPase PAA1, chloroplastic, encoded by AT4G33520; located in chloroplast membrane; evidence: PMID 9188794, 12782727, 15772282. Note: Copper is an essential nutrient for electron transport processes, but also very toxic when present in excess, necessitating precise delivery systems. The chloroplast is a major sink for Cu in plants because Cu is an important cofactor for the photosynthetic electron transport. Plastocyanin, a blue copper protein that is one of the most abundant proteins in the thylakoid lumen, catalyzes electron transfer between the cytochrome b6f complex and photosystem I. A cDNA clone was isolated from Arabidopsis thaliana and found to encode a metal transporting P type ATPase. The gene was named PAA1 (P-type ATPase of Arabidopsis), and was the first metal transporting ATPase isolated and characterized from higher plants [PMID 9188794]. In subsequent work the protein was found to be a critical component of a Cu transport system in chloroplasts [PMID 12782727]. The exact nature of the protein was understood after a related protein,PAA2, has also been characterized. Although both PAA1 and PAA2 are localized in the chloroplast, they are found in different sub-cellular locations and work in tandem. PAA1 is located in the chloroplast membrane and transport Cu2+ from the cytoplasm into the chloroplast stroma, while PAA2 is located in the thylakoid membranes and transports the copper from the stroma into the thylakoid [PMID 15772282].
- Ca2+ + ATP + H2O => Ca2+ + ADP + phosphate + H+ (EC 7.2.2.10; RXN-24208; transport across a membrane, sides not stored in this copy)
   enzyme: Calcium-transporting ATPase 2, endoplasmic reticulum-type, encoded by AT4G00900
   enzyme: Calcium-transporting ATPase 8, plasma membrane-type, encoded by AT5G57110
   enzyme: Calcium-transporting ATPase 1, encoded by AT1G27770
   enzyme: Calcium-transporting ATPase 10, plasma membrane-type, encoded by AT4G29900
   enzyme: Calcium-transporting ATPase 4, plasma membrane-type, encoded by AT2G41560
   enzyme: Calcium-transporting ATPase 1, endoplasmic reticulum-type, encoded by AT1G07810
   enzyme: Calcium-transporting ATPase 2, plasma membrane-type, encoded by AT4G37640; evidence: PMID 9422775. Note: A full-length cDNA that encodes a Ca2+-ATPase was isolated from Arabidopsis and named ACA2. The protein is similar to a plasma membrane-type Ca2+-ATPase, but is missing the usual long C-terminal calmodulin-binding regulatory domain. Instead, it contains a calmodulin-binding sequence within the first 36 residues of its N-terminal domain. ACA2p was expressed in yeast as both a full-length protein and an N-terminal truncation mutant. The truncated protein was fully active and insensitive to calmodulin, while the full product had a low basal activity, but was stimulated 5-fold by calmodulin. Unlike previously characterized calmodulin-regulated Ca2+-ATPases which are located in the plasma membrane, ACA2p is localized to an endomembrane system [PMID 9422775]
   enzyme: P-type Ca(2+) transporter, encoded by AT3G63380, AT3G22910
   enzyme: Calcium-transporting ATPase 9, plasma membrane-type, encoded by AT3G21180
   enzyme: Calcium-transporting ATPase 3, endoplasmic reticulum-type, encoded by AT1G10130
   enzyme: calcium-transporting ATPase, encoded by AT5G53010
   enzyme: Probable cadmium/zinc-transporting ATPase HMA1, chloroplastic, encoded by AT4G37270
   enzyme: Putative calcium-transporting ATPase 7, plasma membrane-type, encoded by AT2G22950
   enzyme: Putative calcium-transporting ATPase 11, plasma membrane-type, encoded by AT3G57330
   enzyme: Calcium-transporting ATPase 4, endoplasmic reticulum-type, encoded by AT1G07670
- ATP [in] + L-alanyl-γ-D-glutamyl-meso-diaminopimelate [out] + H2O [in] => L-alanyl-γ-D-glutamyl-meso-diaminopimelate [in] + ADP [in] + phosphate [in] + H+ [in] (EC 7.4.2.6; TRANS-RXN0-268)
   enzyme: ABC-type oligopeptide transporter, encoded by AT3G10670
- cis-zeatin riboside [out] + H+ [out] => cis-zeatin riboside [in] + H+ [in] (TRANS-RXN-205)
   enzyme: enzyme, encoded by AT2G24220, AT1G28230
- cysteinopantetheine + ATP + H2O => cysteinopantetheine + ADP + phosphate + H+ (RXN8J2-212; transport across a membrane, sides not stored in this copy)
   enzyme: enzyme, encoded by AT1G65410
- H+ [out] + phosphate [out] <=> H+ [in] + phosphate [in] (TRANS-RXN-114)
   enzyme: enzyme, encoded by AT5G43350
- ATP [in] + arsenate [out] + H2O [in] => ADP [in] + arsenate [in] + phosphate [in] + H+ [in] (EC 7.3.2.1; RXN-22326)
   enzyme: ABC-type phosphate transporter, encoded by AT4G33460, AT5G43350, AT2G38060, AT2G38940, AT5G43370, AT2G29650, AT3G54700, AT5G43340, AT2G32830, AT5G43360, AT5G14040
- glutathione [out] + ATP [in] + H2O [in] => glutathione [in] + ADP [in] + phosphate [in] + H+ [in] (EC 7.4.2.10; RXN0-11)
   enzyme: ABC-type glutathione transporter, encoded by AT5G58270, AT4G28630, AT4G28620
- ATP [in] + sulfate [out] + H2O [in] => ADP [in] + sulfate [in] + phosphate [in] + H+ [in] (EC 7.3.2.3; ABC-70-RXN)
   enzyme: ABC-type sulfate transporter, encoded by AT1G78000, AT5G13550, AT4G30300, AT4G08620
- protoheme [in] + ATP [in] + H2O [in] <=> protoheme [out] + phosphate [in] + ADP [in] + H+ [in] (EC 7.6.2.5; TRANS-RXN0-162)
   enzyme: ABC-type heme transporter, encoded by AT1G63270
- Ca2+ [in] + ATP [in] + H2O [in] => Ca2+ [out] + ADP [in] + phosphate [in] + H+ [in] (EC 7.2.2.10; TRANS-RXN-194)
   enzyme: calcium-transporting ATPase, encoded by AT4G00900, AT5G57110, AT1G27770, AT4G29900, AT2G41560, AT1G07810, AT3G21180, AT1G10130, AT5G53010, AT4G37270, AT2G22950, AT3G57330, AT1G07670
   enzyme: calcium-transporting ATPase, encoded by AT4G37640; evidence: PMID 9422775. Note: A full-length cDNA that encodes a Ca2+-ATPase was isolated from Arabidopsis and named ACA2. The protein is similar to a plasma membrane-type Ca2+-ATPase, but is missing the usual long C-terminal calmodulin-binding regulatory domain. Instead, it contains a calmodulin-binding sequence within the first 36 residues of its N-terminal domain. ACA2p was expressed in yeast as both a full-length protein and an N-terminal truncation mutant. The truncated protein was fully active and insensitive to calmodulin, while the full product had a low basal activity, but was stimulated 5-fold by calmodulin. Unlike previously characterized calmodulin-regulated Ca2+-ATPases which are located in the plasma membrane, ACA2p is localized to an endomembrane system [PMID 9422775]
   enzyme: P-type Ca(2+) transporter, encoded by AT3G63380, AT3G22910
- a long-chain acyl-CoA + H2O + ATP => a long-chain acyl-CoA + phosphate + ADP + H+ (EC 7.6.2.4; 3.6.3.47-RXN; transport across a membrane, sides not stored in this copy)
   enzyme: ABC-type fatty-acyl-CoA transporter, encoded by AT4G39850
- maltose [out] + ATP [in] + H2O [in] => maltose [in] + ADP [in] + phosphate [in] + H+ [in] (EC 7.5.2.1; ABC-16-RXN)
   enzyme: ABC-type maltose transporter, encoded by AT3G13640, AT4G19210
- ATP + H2O + a viologen => a viologen + ADP + phosphate + H+ (EC 7.5.2; TRANS-RXN2PN3-19; transport across a membrane, sides not stored in this copy)
   enzyme: enzyme, encoded by AT5G44110
- ATP [in] + H2O [in] + Mn2+ [out] => ADP [in] + phosphate [in] + H+ [in] + Mn2+ [in] (EC 7.2.2.5; 3.6.3.35-RXN)
   enzyme: manganese-transporting ATPase, encoded by AT1G10130
- K+ [in] => K+ [out] (TRANS-RXN-190)
   enzyme: potassium transporter, encoded by KUP1 (AT2G30070); evidence: PMID 12376644. Note: A cDNA clone was isolated from EST database of Arabidopsis thaliana, by complementation test with K+ uptake deficient Yeast, similarly in E.coli mutants. Followed by expression in Xenopus oocytes and transgenic Arabidopsis. This gene called KUP1 was shown to be high-affinity K+ uptake transporter in vivo. This gene is part of big gene family that encodes a family of K+ transporters [PMID 12376644].
- D-glucose => D-glucose (RXN-14352; transport across a membrane, sides not stored in this copy)
   enzyme: enzyme, encoded by AT5G16150
- ATP [in] + sn-glycerol 3-phosphate [out] + H2O [in] => ADP [in] + phosphate [in] + sn-glycerol 3-phosphate [in] + H+ [in] (EC 7.6.2.10; ABC-34-RXN)
   enzyme: ABC-type glycerol 3-phosphate transporter, encoded by AT4G25220, AT3G47420, AT1G30560, AT4G17550
- ATP [in] + a xenobiotic [in] + H2O [in] => ADP [in] + phosphate [in] + a xenobiotic [out] (EC 7.6.2.2; 3.6.3.44-RXN)
   enzyme: ABC-type xenobiotic transporter, encoded by AT3G53510, AT5G61700, AT1G53270, AT4G25750, AT3G55320, AT3G25620, AT1G51460, AT3G55130, AT2G13610, AT5G19410, AT3G47760, AT2G41700, AT2G39480, AT3G47730, AT1G02530, AT3G55090, AT2G34660, AT3G28860, AT3G28390, AT3G13080, AT2G36910, AT3G28345, AT3G21090, AT4G27420, AT3G62700, AT2G47800, AT3G55100, AT2G37280, AT1G15520, AT1G30420, AT2G37360, AT3G55110, AT4G25960, AT2G28070, AT3G28415, AT4G15230, AT1G02520, AT1G31770, AT2G39350, AT1G30410, AT1G17840, AT4G01830, AT3G60160, AT3G21250, AT5G46540, AT1G71330, AT3G13100, AT1G04120, AT3G62150, AT3G47750, AT4G01820, AT4G15215, AT1G51500, AT5G13580, AT2G07680, AT3G52310, AT1G10680, AT1G27940, AT3G47770, AT5G52860, AT1G71960, AT3G13220, AT3G28360, AT1G28010, AT3G47740, AT5G61740, AT3G30842, AT4G18050, AT1G66950, AT3G60970, AT3G13090, AT5G06530
   enzyme: xenobiotic-transporting ATPase, encoded by AT3G53480, AT1G30400, AT2G47000, AT3G59140
   enzyme: ABC transporter B family member 17, encoded by AT3G28380
- a phospholipid [out] + ATP [in] + H2O [in] => a phospholipid [in] + ADP [in] + phosphate [in] + H+ [in] (EC 7.6.2.1; 3.6.3.1-RXN)
   enzyme: P-type phospholipid transporter, encoded by AT5G61700, AT3G47760, AT2G41700, AT1G72700, AT3G47730, AT5G04930, AT5G44240, AT3G18700, AT3G13900, AT3G25610, AT1G54280, AT3G47790, AT3G47780, AT3G47750, AT1G59820, AT1G26130, AT3G47770, AT1G17500, AT5G61730, AT3G47740, AT5G61740, AT3G27870, AT1G13210, AT5G61690, AT1G68710
- H+ [in] + ATP [in] + H2O [in] => 2 H+ [out] + ADP [in] + phosphate [in] (EC 7.1.2.1; 3.6.3.6-RXN)
   enzyme: P-type H(+)-exporting transporter, encoded by AT1G17260, AT5G57350, AT3G42640, AT2G18960, AT1G80660, AT4G11730, AT2G24520, AT4G30190, AT5G62670, AT2G07560
   enzyme: hydrogen-exporting ATPase, phosphorylative mechanism, encoded by AT3G47950, AT3G60330
- K+ [out] => K+ [in] (TRANS-RXN-187)
   enzyme: stelar K+ outward rectifying channel, encoded by SKOR (AT3G02850); evidence: PMID 10682858. Note: A cDNA clone was isolated from Arabidopsis thaliana and the cDNA encoded a Shaker-like outward channel called SKOR a K+ channel. It has a cyclic nucteotide binding domain, expression in Xenopus oocytes showed its outward rectifying properties. The expression of SKOR is restricted to thr root stelar tissues and the expression is strongly inhibited by the ABA as is true of the hypothesis that control of K+ translocation toward shoots is part of the plant response to stress [PMID 10682858].
- putrescine [in] + ATP [in] + H2O [in] => putrescine [out] + ADP [in] + phosphate [in] + H+ [in] (EC 7.6.2.16; TRANS-RXN-328)
   enzyme: ABC-type putrescine transporter, encoded by AT5G23630
- a protein [in] + H2O [in] + ATP [in] => a protein [out] + phosphate [in] + ADP [in] + H+ [in] (EC 7.4.2.5; RXN-20761)
   enzyme: bacterial ABC-type protein transporter, encoded by AT5G44110, AT4G25450, AT1G70610, AT3G54140, AT5G39040, AT2G02020, AT5G01180, AT1G62200
- a quaternary amine [out] + H2O [in] + ATP [in] => a quaternary amine [in] + phosphate [in] + ADP [in] + H+ [in] (EC 7.6.2.9; RXN-8638)
   enzyme: ABC-type quaternary amine transporter, encoded by AT3G60160
- adenosine [out] + H+ [out] => adenosine [in] + H+ [in] (TRANS-RXN-203)
   enzyme: enzyme, encoded by AT2G24220, AT1G28230
- cis-zeatin [out] + H+ [out] => cis-zeatin [in] + H+ [in] (TRANS-RXN-201)
   enzyme: enzyme, encoded by AT2G33750
- ATP [in] + putrescine [out] + H2O [in] => ADP [in] + phosphate [in] + putrescine [in] + H+ [in] (EC 7.6.2.11, 7.6.2.16; ABC-25-RXN)
   enzyme: ABC-type polyamine transporter, encoded by AT5G23630
- H+ [out] + L-serine [out] <=> H+ [in] + L-serine [in] (TRANS-RXN-71)
   enzyme: enzyme, encoded by AT1G58360
- arbutin [out] + H+ [out] => arbutin [in] + H+ [in] (TRANS-RXN-247)
   enzyme: enzyme, encoded by AT1G22710
- ATP [in] + glucosyl-oleandomycin [in] + H2O [in] => ADP [in] + glucosyl-oleandomycin [out] + phosphate [in] + H+ [in] (EC 7.6.2.2; TRANS-RXN-220)
   enzyme: ABC-type xenobiotic transporter, encoded by AT5G09930, AT1G64550, AT3G54540, AT5G64840, AT5G60790
- H2O [in] + ATP [in] + L-arabinose [out] => phosphate [in] + ADP [in] + H+ [in] + L-arabinose [in] (EC 7.5.2.13, 7.5.2.12; ABC-2-RXN)
   enzyme: ABC-type D-xylose/L-arabinose transporter, encoded by AT4G02050
- H2O [in] + a polar amino acid [out] + ATP [in] => phosphate [in] + a polar amino acid [in] + ADP [in] (EC 7.4.2.1; 3.6.3.21-RXN)
   enzyme: ABC-type polar-amino-acid transporter, encoded by AT5G49630
- 2 L-phenylalanine [out] + 2 H+ [out] => 2 L-phenylalanine [in] + 2 H+ [in] (RXN-14646)
   enzyme: enzyme, encoded by AT1G58360
- nitrate [out] + ATP [in] + H2O [in] => nitrate [in] + ADP [in] + phosphate [in] + H+ [in] (EC 7.3.2.4; 3.6.3.26-RXN)
   enzyme: ABC-type nitrate transporter, encoded by AT1G12110, AT3G45650, AT1G32450, AT1G08090
- pyrophosphate + H2O => phosphate + H+ (EC 7.1.3.1; TRANS-RXN-370)
   enzyme: H(+)-exporting diphosphatase, encoded by AT1G16780, AT1G78920, AT1G15690
- 2 glycine [out] + 2 H+ [out] <=> 2 glycine [in] + 2 H+ [in] (RXN-14651)
   enzyme: enzyme, encoded by AT1G58360
- Zn2+ [in] + ATP [in] + H2O [in] => Zn2+ [out] + ADP [in] + phosphate [in] + H+ [in] (EC 7.2.2.12; RXN0-5205)
   enzyme: P-type Zn(2+) transporter, encoded by AT2G19110, AT4G30110
- S-methyl-L-cysteine + ATP + H2O => S-methyl-L-cysteine + ADP + phosphate + H+ (TRANS-RXN-456; transport across a membrane, sides not stored in this copy)
   enzyme: enzyme, encoded by AT1G65410
- ATP [in] + queuosine [out] + H2O [in] => ADP [in] + phosphate [in] + queuosine [in] + H+ [in] (EC 7.2.2; RXN-21036)
   enzyme: enzyme, encoded by AT4G33460, AT5G14100
- 2 L-alanine [out] + 2 H+ [out] <=> 2 L-alanine [in] + 2 H+ [in] (RXN-14648)
   enzyme: enzyme, encoded by AT1G58360
- K+ [out] => K+ [in] (TRANS-RXN-185)
   enzyme: calcium-activated outward-rectifying potassium channel, encoded by KCO1 (AT5G55630); evidence: PMID 9184204, 11821043. Note: A cDNA clone was isolated from Arabidopsis thaliana and the cDNA encoded a outward rectifying K+ channel (KCO1). KCO1 belongs to a new class of 'two-pore' K+ channels similar to human and yeast. KCO1 has four putative transmembrane segments and tandem calcium-binding EF-hand motifs [PMID 9184204]. Knock out studies has shown that KCO1 are components of slow-vacoular ion channel [PMID 11821043].
- K+ [out] => K+ [in] (TRANS-RXN-186)
   enzyme: potassium channel, encoded by KAT1 (AT5G46240); evidence: PMID 8966547. Note: A cDNA clone was isolated from Arabidopsis thaliana and the gene encoded a single messenger RNA transcript from the Arabidopsis thaliana KAT1 complementary DNA. When recombinantly expressed in Xenopus oocytes, a functional hyperpolarization-activated K+ channel was expressed. The channels encoded by KAT1 are highly selective for K+ over other monovalent cations, are blocked by tetraethylammonium and barium, with typical functional characteristics, of inward-rectifying K+ channels in eukaryotic cells, showing that KAT1 encodes an inward-rectifying K+ channel [PMID 8966547].
   enzyme: potassium channel, encoded by AKT1 (AT2G26650); evidence: PMID 8555458. Note: A cDNA clone was isolated from Arabidopsis thaliana, The cDNA encoded a voltage-gated inward rectifying K+ channel. Southern hybridization indicated that only one gene copy is present in the Arabidopsis genome. This gene has a highly conserved domain in the C-terminal region [PMID 8555458].
- ATP [in] + an aliphatic sulfonate [out] + H2O [in] => an aliphatic sulfonate [in] + ADP [in] + phosphate [in] + H+ [in] (EC 7.6.2.14; ABC-56-RXN)
   enzyme: ABC-type aliphatic sulfonate transporter, encoded by AT1G03905
- ATP [in] + phosphate [out] + H2O [in] => ADP [in] + 2 phosphate [in] + H+ [in] (EC 7.3.2.1; ABC-27-RXN)
   enzyme: ABC-type phosphate transporter, encoded by AT4G33460, AT5G43350, AT2G38060, AT2G38940, AT5G43370, AT2G29650, AT1G67940, AT3G54700, AT5G43340, AT2G32830, AT5G43360, AT5G14040
- ATP [out] + ADP [in] + phosphate [in] => ATP [in] + ADP [out] + phosphate [out] (TRANS-RXN-243)
   enzyme: enzyme, encoded by AT1G15500, AT1G80300
- salicin [out] + H+ [out] => salicin [in] + H+ [in] (TRANS-RXN-246)
   enzyme: enzyme, encoded by AT1G22710
- 2 L-methionine [out] + 2 H+ [out] => 2 L-methionine [in] + 2 H+ [in] (RXN-14652)
   enzyme: enzyme, encoded by AT1G58360
- ATP [in] + H2O [in] + D-xylose [out] => ADP [in] + phosphate [in] + H+ [in] + D-xylose [in] (EC 7.5.2.13, 7.5.2.10; ABC-33-RXN)
   enzyme: ABC-type D-xylose/L-arabinose transporter, encoded by AT4G02050
- a lipid A-core oligosaccharide [in] + ATP [in] + H2O [in] => a lipid A-core oligosaccharide [out] + ADP [in] + phosphate [in] + H+ [in] (EC 7.5.2.6; TRANS-RXN-236)
   enzyme: ABC-type lipid A-core oligosaccharide transporter, encoded by AT5G03910
- maltose [in] => maltose [out] (RXN-14351)
   enzyme: enzyme, encoded by AT5G17523, AT5G17520
- a Coα-[α-(5,6-dimethylbenzimidazolyl)]-cobamide [out] + H2O [in] + ATP [in] => a Coα-[α-(5,6-dimethylbenzimidazolyl)]-cobamide [in] + phosphate [in] + ADP [in] (EC 7.6.2.8; 3.6.3.33-RXN)
   enzyme: ABC-type vitamin B12 transporter, encoded by AT1G54350
- maltose [out] + H+ [out] => maltose [in] + H+ [in] (TRANS-RXN-245)
   enzyme: enzyme, encoded by AT1G22710, AT1G71880
- trans-zeatin riboside [out] + H+ [out] => trans-zeatin riboside [in] + H+ [in] (TRANS-RXN-204)
   enzyme: enzyme, encoded by AT2G24220, AT1G28230
